Protein: GSR1
Species: Saccharomyces cerevisiae S288C
Database: Gene Ontology annotations (SGD)
Regulator gene: S000004910, Gsr1p

Activated targets (1):
- FKS1 (S000004334), 1,3-beta-D-glucan synthase: target of enzyme activator activity, direct assay, PMID 41354657
